ALG14 (Saccharomyces cerevisiae): relations recorded in KEGG
These relations were computed from reaction records, so a cited paper may support only one of the underlying steps.

ALG14 catalyses a step that follows the step catalysed by CHS1.
ALG14 catalyses a step that precedes the step catalysed by CHS1.